SynGO synapse annotation of Ptprs
GO-CAM causal activity model. Organism: Mus musculus.
Rationale: Fig.3: "Increased density of pre-synaptic puncta in cultured cortical neurons from RPTPσ null mice" Fig.4: "Increased spine density and length along proximal primary dendrites of CA1 pyramidal cells in RPTPσ-/- mice" Fig.6: "RPTPσ knockdown does not impact AMPAR mEPSC amplitude but affects AMPAR mEPSC frequency and paired-pulse facilitation" Discussion: "We did, however, detect an increase in the mean frequency of mEPSCs recorded at excitatory synapses, suggesting an increased number of synapses in RPTPσ null mice. This result is consistent with our anatomical findings in vitro and in vivo, demonstrating that neurons in culture exhibit a higher density of VAMP2-positive puncta, and that CA1 hippocampal pyramidal neurons in RPTPσ knockout mice exhibit a higher density of dendritic spines. Our analysis of paired-pulse ratios suggests that Schaffer collateral synapses onto CA1 neurons in RPTPσ null mice have an abnormally low probability of release. In the neocortex, immature synapses typically show an initial high probability of transmitter release that declines as maturation proceeds (Feldmeyer and Radnikow 2009). Therefore, the low probability of release detected in knockouts could correlate with relatively mature pre-synaptic function in RPTPσ null mice. However, increased AMPA mEPSC amplitude is associated with increased post-synaptic maturity (Hsia et al. 1998), yet our mEPSC analysis revealed no differences in the mean amplitude of events recorded in wild-types or RPTPσ null littermates, and therefore does not indicate differences in post-synaptic maturation. Together, these findings support the conclusion that the absence of RPTPσ increases the density of synapses between neurons, but that individual synapses lacking RPTPσ are less effective than wild-type counterparts.". Experimental description: Materials and methods Animals Transgenic mice lacking RPTPσ were generated and bred in a Balb/C background.

Annotated activities:
1. activity of Ptprs [PMID 22519304]
   part of: synapse organization (occurs in Schaffer collateral - CA1 synapse) [PMID 22519304]

Gene products: Ptprs